8-demethyl-8-(dimethylamino)riboflavin 5'-phosphate (cpd32292) in ModelSEED biochemistry

formula C18H22N5O9P, charge -2, mass 482.366; SMILES Cc1cc2nc3c(=O)[nH]c(=O)[n-]c3[n+](C[C@H](O)[C@H](O)[C@H](O)COP(=O)([O-])[O-])c2cc1N(C)C; InChIKey KBASEDIREZTYND-GUTXKFCHSA-L

Synonyms: roseoflavin 5'-phosphate

MetaCyc CPD-19839

Formed in:
- ATP + 8-demethyl-8-(dimethylamino)riboflavin <=> ADP + H+ + 8-demethyl-8-(dimethylamino)riboflavin 5'-phosphate (rxn43488)
Consumed in:
- ATP + H+ + 8-demethyl-8-(dimethylamino)riboflavin 5'-phosphate <=> PPi + roseoflavin adenine dinucleotide (rxn41081, EC 2.7.7.2)